MOK (MOK protein kinase)
Homo sapiens, PhosphoSitePlus regulatory sites

Protein type: EC 2.7.11.22; KINASE; Kinase, protein; Protein kinase, CMGC; Protein kinase, Ser/Thr (non-receptor)
UniProt: Q9UQ07

Modified sites with a known effect (2):
- T159 phosphorylation: VYSKQPYtEYISTRW | domain Pkinase | function: activity, induced | note: While the authors did not prove that these sites were phosphorylated, mutation of both T159 and Y161, located in the activation loop, abolished the enzymatic activity of the kinase. | PMID 10421840
- Y161 phosphorylation: SKQPYTEyISTRWYR | domain Pkinase | function: activity, induced | note: While the authors did not prove that these sites were phosphorylated, mutation of both T159 and Y161, located in the activation loop, abolished the enzymatic activity of the kinase. | PMID 10421840
